BioModels MODEL4816599063: mahaney2000_SERCAregulation

Publication: PMID 10692318

Compartments: cell (size 1)

Species
- E2: initial 0.0333
- E1: initial 0
- Ca2plus: initial 0.268; fixed
- Ca_E1: initial 0
- Ca_E1prime: initial 0
- Ca2_E1prime: initial 0
- ATP: initial 1; fixed
- ATP_Ca2_E1prime: initial 0
- ADP: initial 0
- EP: initial 0
- EPi: initial 0
- Pi: initial 0

Reactions
1. r1: E2 <=> E1
   rate = cell * (k1 * E2 - k_1 * E1)
2. r2: E1 + Ca2plus <=> Ca_E1
   rate = cell * (k2 * E1 * Ca2plus - k_2 * Ca_E1)
3. r3: Ca_E1 <=> Ca_E1prime
   rate = cell * (k3 * Ca_E1 - k_3 * Ca_E1prime)
4. r4: Ca_E1prime + Ca2plus <=> Ca2_E1prime
   rate = cell * (k4 * Ca_E1prime * Ca2plus - k_4 * Ca2_E1prime)
5. r5: Ca2_E1prime + ATP <=> ATP_Ca2_E1prime
   rate = cell * (k5 * Ca2_E1prime * ATP - k_5 * ATP_Ca2_E1prime)
6. r6: ATP_Ca2_E1prime <=> EP + ADP
   rate = cell * (k6 * ATP_Ca2_E1prime - k_6 * EP * ADP)
7. r7: EP <=> EPi
   rate = cell * (k7 * EP - k_7 * EPi)
8. r8: EPi <=> E2 + Pi
   rate = cell * (k8 * EPi - k_8 * E2 * Pi)

Rules and equations
- EPratio = EP / (E2 + E1 + Ca_E1 + Ca_E1prime + Ca2_E1prime + ATP_Ca2_E1prime + EP + EPi)

Parameters
k1 = 0.35 persec; k_1 = 0.35 persec; k2 = 200 peruMpersec; k_2 = 120 persec; k3 = 0.4 persec; k_3 = 0.4 persec; k4 = 80 peruMpersec; k_4 = 3.2 persec; k5 = 4 peruMpersec; k_5 = 0 persec; k6 = 35 persec; k_6 = 0 peruMpersec
k7 = 0.3 persec; k_7 = 0.7 persec; k8 = 0.5 persec; k_8 = 0 peruMpersec